A biosynthetic gene cluster
Organism: Bacillus thuringiensis serovar huazhongensis BGSC 4BD1 (NCBI taxon 527030)
Biosynthetic class: ribosomal, RiPP
Locus: CM000756.1, positions 6185533-6189849
Annotation: completeness unknown, quality questionable.

Genes, in cluster order
- bthur0011_60840 (EEM79978.1): ABC transporter. predicted role: transport
- bthur0011_60850 (EEM79979.1): ABC-type transport system involved in multi-copper enzyme maturation, permease component
- bthur0011_60860 (EEM79980.1): ABC transporter. predicted role: transport

References: PMID 31059252

This cluster makes huazacin (MIBiG BGC0001887).

Compounds
- huazacin